# Dcc (DCC netrin 1 receptor)

Organism: Rattus norvegicus
Source: PhosphoSitePlus regulatory sites

Modified sites with a known effect (1):
- Y1418 phosphorylation: TEDPASVyEQDDLSE | domain Neogenin_C | process: cell growth, altered | PMID 15557120; 18253061

Protein type: Immunoglobulin superfamily; Membrane protein, integral; Receptor, misc.; Tumor suppressor
UniProt: Q63155
